# Prokaryotic ubiquitin-like protein
KEGG compound C21177
Also called: [Prokaryotic ubiquitin-like protein]-L-glutamate; Pup

[Properties]
* Formula: C5H8NO4R

[Reactions]
* ATP + Prokaryotic ubiquitin-like protein + Protein lysine <=> ADP + Orthophosphate + Pupylated protein (R11207, EC 6.3.1.19)
* Pupylated protein + H2O <=> Prokaryotic ubiquitin-like protein + Protein lysine (R11208, EC 3.5.1.119)
* [Prokaryotic ubiquitin-like protein]-L-glutamine + H2O <=> Prokaryotic ubiquitin-like protein + Ammonia (R11209, EC 3.5.1.119)

[Cross-references]
* PubChem: 315431300
